Complex: IgD - Ig lambda 1 immunoglobulin complex, constant regions
Organism: Homo sapiens
Complex Portal accession: CPX-6906
Also called: IgD antibody complex
Assembly: Heterotetramer

Membrane-bound or secreted glycoprotein produced by B lymphocytes. In the recognition phase of humoral immunity, the membrane-bound immunoglobulins serve as receptors which, upon binding of a specific antigen, trigger the clonal expansion and differentiation of B lymphocytes into immunoglobulin-secreting plasma cells. Secreted immunoglobulins (also known as antibodies) mediate the effector phase of humoral immunity, which results in the elimination of bound antigens. IgD is the major antigen receptor isotype on the surface of most peripheral B-cells, where it is coexpressed with IgM. IgM and IgD molecules present on B cells have identical V regions and antigen-binding sites.

Properties: Immunoglobulins consist of two heavy (H) and two light (L) chain subunits. All subunits both contain extracellular constant and variable domains; the variable domains are omitted from this entry as they are unique to each B cell. The antigen binding site is formed by three regions of sequence variability (the complementarity determining regions, or CDRs) of one heavy chain pairing with the three CDRs of its associated light chain. The variable domains are assembled by a process called V-(D)-J rearrangement and can then be subjected to somatic hypermutations which, after exposure to antigen and selection, allow affinity maturation for a particular antigen. Thus, each immunoglobulin has two antigen binding sites with remarkable affinity for a specific antigen.

Gene Ontology: plasma membrane (GO:0005886); adaptive immune response (GO:0002250); antigen binding (GO:0003823); immunoglobulin receptor binding (GO:0034987); IgD immunoglobulin complex (GO:0071738); B cell receptor signaling pathway (GO:0050853); extracellular space (GO:0005615)

Components:
1. IGHD (Immunoglobulin heavy constant delta, UniProt P01880), 2 copies
2. IGLC1 (Immunoglobulin lambda constant 1, UniProt P0CG04), 2 copies

Reactome: R-HSA-983674
Evidence: biological system reconstruction evidence based on inference from background scientific knowledge used in manual assertion (ECO:0005547)
References: PMID 20176268